fatty-acyl-ethyl-ester synthase
EC 3.1.1.67
Class: Hydrolases > Acting on ester bonds > Carboxylic-ester hydrolases
Systematic name: long-chain-fatty-acyl-ethyl-ester acylhydrolase
Also called: FAEES

Reaction:
a long-chain-fatty-acyl ethyl ester + H2O = a long-chain-fatty acid + ethanol

Reactions in KEGG:
Long-chain-fatty-acyl ethyl ester + H2O <=> Long-chain fatty acid + Ethanol (R02682)

Substrates:
long-chain-fatty-acyl ethyl ester; H2O

Products:
long-chain-fatty acid; ethanol

Comment:
The reaction, forms ethyl esters from fatty acids and ethanol in the absence of coenzyme A or ATP. Best substrates are unsaturated octadecanoic acids; palmitate, stearate and arachidonate also act, but more slowly.

History:
EC 3.1.1.67 created 1989

References:
Mogelson S and Lange LG. Nonoxidative ethanol metabolism in rabbit myocardium: purification to homogeneity of fatty acyl ethyl ester synthase. Biochemistry 23:4075-81 (1984) PMID:6487591
